# naratriptan
Type: synthetic organic, approved drug

Targets:
1. 5-HT1A receptor [HTR1A] (agonist, full agonist; pKi 7.1-7.6; human; PMID 9205951, 10193663)
2. 5-HT1B receptor [HTR1B] (agonist, partial agonist; pKi 8.1; human; PMID 10193663)
3. 5-HT1D receptor [HTR1D] (agonist, full agonist; pKi 8.4-9.0; human; PMID 10193663, 9303569, 7780656)
4. 5-ht1e receptor [HTR1E] (agonist, full agonist; pKi 7.7; human; PMID 10193663)
5. 5-HT1F receptor [HTR1F] (agonist, full agonist; pKi 8.2; human; PMID 15900510, 10193663)